MNXR136261: isoheptadecanoyl-Phosphatidylglycerophosphate phosphohydrolase

Reaction: Diisoheptadecanoylphosphatidylglycerophosphate (MNXM11392) + H2O (WATER) = Diisoheptadecanoylphosphatidylglycerol (MNXM5129) + phosphate (MNXM9)
Not balanced or not checked.
Compounds:
- Diisoheptadecanoylphosphatidylglycerophosphate (MNXM11392; seedM:cpd15716)
- H2O (WATER; mnx:WATER), H2O, charge 0, SMILES [H]O[H]
- Diisoheptadecanoylphosphatidylglycerol (MNXM5129; seedM:cpd15722)
- phosphate (MNXM9; chebi:43474), HO4P, charge -2, SMILES [H]OP(=O)([O-])[O-]
EC numbers: 3.1.3.27 (phosphatidylglycerophosphatase)

The same reaction in each source database:
- ModelSEED rxn10265 (isoheptadecanoyl-Phosphatidylglycerophosphate phosphohydrolase): H2O + Diisoheptadecanoylphosphatidylglycerophosphate = Phosphate + H+ + Diisoheptadecanoylphosphatidylglycerol
